Pathway figure: Analysis of DEGs involved in citrate cycle pathway in roots under osmotic stress
Paper: Transcriptome Analysis of Native Kentucky Bluegrass (Poa pratensis L.) in Response to Osmotic Stress. Jinjing Cheng, et al. Plants (Basel). 2023 Dec;12(23). PMC10708062, F10
Candidate Homo sapiens genes, from OCR of the figure and alias matching: PC, PDHB, MDH1, MDH2, SDHA, SDHC, SDHB, ACLY, CS, IDH1, IDH2, OGDH

Caption: Analysis of DEGs involved in citrate cycle pathway in roots under osmotic stress. (a) The expression patterns of the DEGs involved in pyruvate oxidation and gluconeogenesis. (b) Major pathway and key enzymes of tyrosine biosynthesis and citrate cycle. (c) The key enzymes and expression patterns of the DEGs in TCA. The green-labeled genes represent down-regulated genes. The color spectrum of heat map ranging from white to blue represents log2FC values from high to low, |Log2FC| ≥ 1
